XylR regulon
Clostridium beijerincki NCIMB 8052, RegPrecise 3

Biological process: Xylose utilization
Effector: Xylose
Regulator family: ROK
Regulator locus tag: Cbei_2385
Regulog: XylR - Clostridia-1
Regulator type: Transcription factor
Regulation mode: repressor
Size: 15 genes in 9 operons
Method: comparative genomics reconstruction; positions are relative to the first gene's start codon

Regulated operons:
Operon xynB
  Site: AGTTTATAAAGGAAAGTTAAGAATA at -95 (score 5.5)
  xynB (Cbei_4126): Beta-xylosidase (EC 3.2.1.37)
Operon xylF1-Cbei_2378-Cbei_2379-xylF-xylG-xylH
  Site: CATTATTAAAGGACATTTTAAAAGT at -78 (score 5.9)
  xylF1 (Cbei_2377): Predicted beta-xyloside ABC transporter, substrate-binding component
  Cbei_2378: Two-component sensor histidine kinase
  Cbei_2379: Two-component response regulator yesN
  xylF (Cbei_2380): Xylose ABC transporter, periplasmic xylose-binding protein XylF
  xylG (Cbei_2381): D-xylose transport ATP-binding protein XylG
  xylH (Cbei_2382): Xylose ABC transporter, permease protein XylH
Operon xylA-II
  Site: ACTTATCAAACAACATTTAAAAAGT at -259 (score 6.5)
  xylA-II (Cbei_4681): novel Xylose isomerase (EC 5.3.1.5)
Operon CAC2611
  Site: AATTATTAAAAGATATGTATAAAGA at -132 (score 5.8)
  CAC2611 (Cbei_2388): hypothetical protein
Operon xylT
  Sites: ACTTTTTAAATTACTTTTTAAAGTT at -393 (score 6.1); ACTTTTTAAAGTTTATTGAAAAAGG at -381 (score 6.3)
  xylT (Cbei_0109): D-xylose proton-symporter XylT
Operon xylA
  Site: ACTTATAAAATAACATTTAAAAAGT at -281 (score 6.2)
  xylA (Cbei_2383): Xylose isomerase (EC 5.3.1.5)
Operon tal
  Sites: ACTTATTAAATAAATTTTTAAAATA at -314 (score 6.6); AATTTTTAAAATATATTTTTAAAGT at -302 (score 6.2)
  tal (Cbei_2386): Transaldolase (EC 2.2.1.2)
Operon xylB-xylR
  Site: ACTTATTAAAATACATTTAAAAAGT at -98 (score 7.1)
  xylB (Cbei_2384): Xylulose kinase (EC 2.7.1.17)
  xylR (Cbei_2385): Xylose repressor XylR, ROK family
Operon xylA-II
  Site: AATTATTAAATAAACTATAAGAATA at -121 (score 5.3)
  xylA-II (Cbei_2389): novel Xylose isomerase (EC 5.3.1.5)
